Small molecules in targeted cancer therapy: advances, challenges, and future perspectives
Small molecules in targeted cancer therapy: advances, challenges, and future perspectives. Lei Zhong, et al. Signal Transduct Target Ther. 2021;6:201. PMC8165101, F7

Molecular process of DNA damage repair related to PARP and the mechanism of action of PARP inhibitors. Endogenous single-strand breaks (SSB) are repaired mostly by PARP-dependent base excision repair (BER) pathway. PARP inhibitors suppress the repair of SSB and the unrepaired SSB can be converted to double-strand breaks (DSB) that are toxic to cells. Homologous recombination (HR) is the major pathway to repair DSB. However, the DSB in BRCA1/2 mutant cells cannot be repaired through HR, thus resulting in genomic instability and cell death. Figure created with BioRender.com

Text mining of the figure suggests these Homo sapiens genes: ATM, CHEK1, CHEK2, RAD51, ATR, PALB2
